MNXR205215: reaction in the MetaNetX namespace

Reaction: UDP-N-acetyl-alpha-D-galactosamine + Type IIH glycolipid ((Gal)2 (Glc)1 (GlcNAc)1 (LFuc)1 (Cer)1) = UDP + Type-II-A-Antigen
Not balanced or not checked.

The same reaction in each source database:
- VMH HMR_0884: UDP-N-acetyl-D-galactosamine(2-) + Type IIH glycolipid ((Gal)2 (Glc)1 (GlcNAc)1 (LFuc)1 (Cer)1) => UDP + Type-II-A-Antigen
